Curated chemical-gene interactions, Comparative Toxicogenomics Database
Organism: Homo sapiens

Interactions in context:
- the compound inhibits the reaction [Oxygen deficiency results in increased expression of and affects the localization of HIF1A protein] (PMID 20637638)
- the compound inhibits the reaction [Oxygen deficiency results in increased expression of SLC2A1 mRNA] (PMID 20637638)
- the compound inhibits the reaction [Oxygen deficiency results in increased expression of VEGFA mRNA] (PMID 20637638)
- the compound inhibits the reaction [Oxygen deficiency results in increased secretion of VEGFA protein] (PMID 20637638)

Effects on cell and tissue processes:
- the compound inhibits the reaction [Oxygen deficiency results in increased angiogenesis], in Cell Line, Tumor (PMID 20637638)
- the compound results in increased negative regulation of mitochondrial electron transport, NADH to ubiquinone, in Cell Line, Tumor, Mitochondria (PMID 20637638)

Compound: mycothiazole (MeSH C508681)
